Silver
Tigriopus japonicus, Comparative Toxicogenomics Database, MeSH D012834

Silver results in increased expression of mRNA:
- SOD1, SOD2 (PMID 21550634)
- HSP70 (PMID 18722552)
- HSPB6 (PMID 25058597)

Silver results in increased activity of protein:
- GSR (PMID 25058597)

Effects on cell and tissue processes:
- Silver results in increased glutathione biosynthetic process (PMID 25058597)
- Silver results in increased glutathione peroxidase activity (PMID 25058597)
- Silver results in increased glutathione transferase activity (PMID 25058597)
- Silver results in increased reactive oxygen species metabolic process (PMID 25058597)
- Silver results in increased superoxide dismutase activity (PMID 25058597)
